5'-O-caffeoylquinic acid
Homo sapiens, Comparative Toxicogenomics Database, MeSH C473200

5'-O-caffeoylquinic acid binds to protein:
- IGF1R (PMID 34338272)
